A drug

Properties:
  Formula: NaI
  Exact mass: 149.8942
  Mol weight: 149.89

Efficacy:
  Supplement (iodine)

This drug is Sodium iodide (JP18/USP).
KEGG drug D04874

Classification:
  Drugs listed in the Japanese Pharmacopoeia > Chemicals

Comment:
  Component of Neoglycerol (TN)
  Same as: C14042
  Product (mixture): D04875<JP>

Cross-references:
  CAS: 7681-82-5
  PubChem: 17398204
  NIKKAJI: J44.031K
